A drug

[Properties]
- Formula: C5H11NO
- Exact mass: 101.0841
- Mol weight: 101.15

[Efficacy]
- Analgesic, Antianxiety, Anticonvulsant, Antispastic, Antimigraine

[Class]
- Neuropsychiatric agent
- DG03199  Antiepileptic agent
- DG02035  Fatty acid antiepileptic

This drug is Isovaleramide (USAN).
KEGG drug D04637

[Classification]
- Drug groups > Neuropsychiatric agent > DG03199  Antiepileptic agent > DG02035  Fatty acid antiepileptic

[Cross-references]
- CAS: 541-46-8
- PubChem: 47206480
- LigandBox: D04637
- NIKKAJI: J6.394K
